MNXR109958: glucuronosyl-N-acetylglucosaminyl-proteoglycan 4-alpha-N-acetylglucosaminyltransferase

Reaction: UDP + G00164 = UDP-N-acetyl-D-glucosamine + G00163
Not balanced or not checked.
EC numbers: 2.4.1.224 (glucuronosyl-N-acetylglucosaminyl-proteoglycan 4-alpha-N-acetylglucosaminyltransferase)

The same reaction in each source database:
- KEGG R05936: UDP-N-acetyl-D-glucosamine + G00163 <=> UDP + G00164
